Kinetic measurements of one enzymatic reaction
Escherichia coli: dihydroorotate dehydrogenase (fumarate) (EC 1.3.98.1).
  forward direction; rate law Ping Pong; recombinant; pH 8, 37 °C; Km(L-Dihydroorotate) 2.8e-05 ± 1e-06 M, concentration(Acceptor) 4.5e-05 M, concentration(Acceptor) 0.0002 M, concentration(L-Dihydroorotate) 0 to 0.0002 M
Escherichia coli: dihydroorotate dehydrogenase (fumarate) (EC 1.3.98.1). Source: The activity of Escherichia coli dihydroorotate dehydrogenase is dependent on a conserved loop identified by sequence homology, mutagenesis, and limited proteolysis (PMID 10074342).
  forward direction; cofactor Riboflavin-5-phosphate; rate law Ping Pong; recombinant; pH 8, 37 °C; concentration(Acceptor) 4.5e-05 M, Vmax 0.003 mol s^-1 g^-1, Km(L-Dihydroorotate) 2.88e-05 ± 1.5e-06 M, concentration(L-Dihydroorotate) 0 to 0.0002 M, concentration(Acceptor) 0.0002 M, concentration(unknown compound) 1e-09 to 2e-07 M
  forward direction; cofactor Riboflavin-5-phosphate; rate law Product inhibition; recombinant; pH 8, 37 °C; concentration(unknown compound) 1e-09 to 2e-07 M, Ki(Orotate) 1.34e-05 ± 8e-07 M, Ki(Orotate) 1e+19 M, concentration(Acceptor) 0.0002 M, concentration(Acceptor) 4.5e-05 M, kcat 0.00509 ± 6.667e-05 s^-1, concentration(Orotate) 0 to 4e-05 M, concentration(L-Dihydroorotate) 0 to 0.0002 M, Vmax 0.003 mol s^-1 g^-1, Km(L-Dihydroorotate) 2.88e-05 ± 1.5e-06 M
  forward direction; cofactor Riboflavin-5-phosphate
  forward direction; cofactor Riboflavin-5-phosphate; rate law Product inhibition; recombinant; pH 8, 37 °C; concentration(L-Dihydroorotate) 0 to 0.0002 M, Ki(Orotate) 1.11e-05 ± 5e-07 M, concentration(Acceptor) 0.0002 M, concentration(Acceptor) 4.5e-05 M
Rattus norvegicus: dihydroorotate dehydrogenase (fumarate) (EC 1.3.98.1).
  forward direction; rate law Inhibition; pH 7.1, 23 °C; concentration(Acceptor) 4e-05 to 0.0004 M, concentration(L-Dihydroorotate) 0.000167 M, concentration(1,10-Phenanthroline) 5e-07 M, concentration(unknown compound) 0.00567 mg/ml, Ki(1,10-Phenanthroline) 4.4e-07 M

Reaction: L-Dihydroorotate + Acceptor <-> Orotate + Reduced acceptor (SABIO-RK)